Diagrammatic representation of the hedgehog (Hh) signaling pathway
Sonic Hedgehog in pancreatic cancer: From bench to bedside, then back to the bench. David E. Rosow, et al. Surgery. ;152(3 0 1):S19-S32. PMC3806061, Fig 1

Diagrammatic representation of the hedgehog (Hh) signaling pathway. In the absence of Hh ligand (A), PATCHED protein (PTCH) prevents smoothened (Smo) from accessing the cilium. The zinc finger protein Gli undergoes proteosomal cleavage and is converted to its repressor form (GliR). Gli R migrates to the nucleus and silences Hh target genes. In the presence of Hh ligand (B), Hh binds to PTCH and inactivates it via endocytosis and lysosomal degradation. This process allows Smo to associate with the cilium, and Smo facilitates the activation of Gli. Activated Gli (GliA) migrates to the nucleus and stimulates Hh target gene transcription. Inhibitors of the Hh signaling pathway have been indicated (blue boxes) and may act primarily on Hh, Smo, or Gli. Of these, Smo antagonists are being evaluated currently in phase 1 and 2 clinical trials.

Possible Homo sapiens genes, matched automatically to the figure's text: SMO, BCL2, HHIP
